# HmgQ regulon

Organism: Shewanella oneidensis MR-1
Source: RegPrecise 3
Regulator type: Transcription factor
Regulation mode: activator (repressor)
Size: 2 genes in 2 operons
Method: comparative genomics reconstruction; positions are relative to the first gene's start codon

Regulated operons:
Operon hmgQ
  Site: ATCTAAAAAATAGAT at -79 (score 5.6)
  hmgQ (SO1965): Tyrosine degradation transcriptional regulator, LysR family
Operon hmgA
  Site: ATCTATTTTTTAGAT at -154 (score 5.6)
  hmgA (SO1963): Homogentisate 1,2-dioxygenase (EC 1.13.11.5)

Biological process: Tyrosine degradation
Effector: 4-hydroxyphenylpyruvate
Regulator family: LysR
Regulator locus tag: SO1965
Regulog: HmgQ - Shewanellaceae
